MNXR189518: 2-Furoyl-CoA:(acceptor) 5-oxidoreductase (hydroxylating)

Reaction: AH2 + 5-hydroxy-2-furoyl-CoA = 2-furoyl-CoA + A + H2O
Not balanced or not checked.
EC numbers: 1.3.99.8 (2-furoyl-CoA dehydrogenase)

The same reaction in each source database:
- ModelSEED rxn06291 (2-Furoyl-CoA:(acceptor) 5-oxidoreductase (hydroxylating); R02987): H2O + 2-Furoyl-CoA + A = S-(5-Hydroxy-2-furoyl)-CoA + AH2
